BICDL3P (Homo sapiens): relations recorded in Comparative Toxicogenomics Database

BICDL3P is affected by cisplatin [PMID 27392435]; propofol [PMID 35238236].